Lipid IV(A) biosynthesis in Myxococcus xanthus (strain DK1622)

Class: Glycolipid biosynthesis

Sub-pathway: lipid IV(A) from (3R)-3-hydroxytetradecanoyl-[acyl-carrier-protein] and UDP-N-acetyl-alpha-D-glucosamine
Step 1 of 6: Acyl-[acyl-carrier-protein]--UDP-N-acetylglucosamine O-acyltransferase, gene lpxA (MXAN_4724), UniProt Q1D387, EC 2.3.1.129
  a (3R)-hydroxyacyl-[ACP] + UDP-N-acetyl-alpha-D-glucosamine = a UDP-3-O-[(3R)-3-hydroxyacyl]-N-acetyl-alpha-D-glucosamine + holo-[ACP] [RHEA:67812]
  Location: Cytoplasm
  Function: Involved in the biosynthesis of lipid A, a phosphorylated glycolipid that anchors the lipopolysaccharide to the outer membrane of the cell.
  Evidence for the pathway: by sequence model
Step 2 of 6: UDP-3-O-acyl-N-acetylglucosamine deacetylase, gene lpxC (MXAN_4967), UniProt Q1D2K0, EC 3.5.1.108
  a UDP-3-O-[(3R)-3-hydroxyacyl]-N-acetyl-alpha-D-glucosamine + H2O = a UDP-3-O-[(3R)-3-hydroxyacyl]-alpha-D-glucosamine + acetate [RHEA:67816]
  Cofactors: Zn(2+)
  Evidence for the pathway: by sequence model
